Pathway: tRNA-queuosine biosynthesis
Organism: Thioalkalivibrio sulfidiphilus (strain HL-EbGR7)

Class: tRNA modification

Member: S-adenosylmethionine:tRNA ribosyltransferase-isomerase, gene queA (Tgr7_2069), UniProt B8GTQ5, EC 2.4.99.17
  7-aminomethyl-7-carbaguanosine(34) in tRNA + S-adenosyl-L-methionine = epoxyqueuosine(34) in tRNA + adenine + L-methionine + 2 H(+) [RHEA:32155]
  Location: Cytoplasm
  Evidence for the pathway: by sequence model
Member: NADPH-dependent 7-cyano-7-deazaguanine reductase, gene queF (Tgr7_2027), UniProt B8GTL3, EC 1.7.1.13
  7-aminomethyl-7-carbaguanine + 2 NADP(+) = 7-cyano-7-carbaguanine + 2 NADPH + 3 H(+) [RHEA:13409]
  Location: Cytoplasm
  Function: Catalyzes the NADPH-dependent reduction of 7-cyano-7-deazaguanine (preQ0) to 7-aminomethyl-7-deazaguanine (preQ1).
  Evidence for the pathway: by sequence model
Member: Queuine tRNA-ribosyltransferase, gene tgt (Tgr7_2068), UniProt B8GTQ4, EC 2.4.2.29
  7-aminomethyl-7-carbaguanine + guanosine(34) in tRNA = 7-aminomethyl-7-carbaguanosine(34) in tRNA + guanine [RHEA:24104]
  Cofactors: Zn(2+)
  Evidence for the pathway: by sequence model
